# xylan degradation locus of Caldicellulosiruptor bescii DSM 6725 (PUL0697)

Experimentally studied polysaccharide utilization locus (dbCAN-PUL).
Substrate: xylan
Direction: degradation
Organism: Caldicellulosiruptor bescii DSM 6725
Genome: NC_012034, 2873292-2877263
Loci: ATHE_RS13755-ATHE_RS13765 (Athe_2722-Athe_2724)
Evidence: recombinant protein expression, SDS-PAGE, HPLC
PMID: 36218355+34060910
CAZyme families: CE20|CE20,CE4,GH10

Genes in order:

ATHE_RS13755, 1-1887 (+): CAZyme, CE20 + CE20
ATHE_RS13760, 1915-2712 (+): CAZyme, CE4
ATHE_RS13765, 2746-3972 (+): CAZyme, GH10